Summary and working model: spatiotemporally segregated roles of GIV/Girdin during sperm capacitation
GIV/Girdin, a non-receptor modulator for Gαi/s, regulates spatiotemporal signaling during sperm capacitation and is required for male fertility. Sequoyah Reynoso, et al. eLife. 2021;10:e69160. PMC8376251, F8

Schematic summarizes the key findings in this work and places them in the context of existing literature. GIV is likely to primarily function during capacitation of sperm, during which it fulfills two key roles as a signal transducer in a spatiotemporally segregated manner. The first role (right, top) is in the head of the sperm, where GIV’s GEM motif inhibits the AC→cAMP pathway and prevents acrosomal reaction. The second role (right, bottom) is in the mid-piece and tail region of the sperm, which involves tyrosine phosphorylation of GIV, which happens downstream of PKA activation. Such phosphorylation is rapidly induced during capacitation. In addition, GIV’s GEM motif is activated and is required for the enhancement of PI3K/Akt signals, enhanced motility, and survival of sperms during capacitation.

Automatic matches of the figure's words to Mus musculus gene names (unchecked): gs, Gs, ac
